Reaction: glycine (MNXM29) [side 1] + L-homoserine (MNXM353) [side 2] = glycine (MNXM29) [side 2] + L-homoserine (MNXM353) [side 1]
Mass and charge balanced. Transport between compartments.
Compounds:
- glycine (MNXM29; chebi:57305), C2H5NO2, charge 0, SMILES [NH3+]CC(=O)[O-]
- L-homoserine (MNXM353; chebi:57476), C4H9NO3, charge 0, SMILES [NH3+][C@@H](CCO)C(=O)[O-]

The same reaction in each source database:
- BiGG: Glycine [cytosol] + L-Homoserine [extracellular] = L-Homoserine [cytosol] + Glycine [extracellular]
- VMH: Glycine [extracellular] + L-homoserine [cytosol] => Glycine [cytosol] + L-homoserine [extracellular]

Names: Amino Acid-Polyamine-Organocation (APC)
EC numbers: 2.A.3.8.1
Source identifiers: BiGG r1556, VMH r1556
MetaNetX MNXR105514
